HutC regulon
Shewanella sp MR-4, RegPrecise 3

Biological process: Histidine utilization
Effector: cis-Urocanic acid
Regulator family: GntR/Others
Regulator locus tag: Shewmr4_0098
Regulog: HutC - Shewanellaceae
Regulator type: Transcription factor
Regulation mode: repressor
Size: 4 genes in 2 operons
Method: comparative genomics reconstruction; positions are relative to the first gene's start codon

Regulated operons:
- hutI. Sites: TAGCTTGTATATACAAGTAA at -95 (score 6.5); ATACAAGTAAATACAAGCTG at -85 (score 4.3). Genes: hutI (Shewmr4_0097): Imidazolonepropionase (EC 3.5.2.7).
- hutC-hutU-hutH. Sites: CAGCTTGTATTTACTTGTAT at -132 (score 5.4); TTACTTGTATATACAAGCTA at -122 (score 6.1). Genes: hutC (Shewmr4_0098): Histidine utilization repressor, GntR family; hutU (Shewmr4_0099): Urocanate hydratase (EC 4.2.1.49); hutH (Shewmr4_0100): Histidine ammonia-lyase (EC 4.3.1.3).
